Fear Conditioning, Synaptic Plasticity, and the Amygdala: Implications for Posttraumatic Stress Disorder
Fear Conditioning, Synaptic Plasticity, and the Amygdala: Implications for Posttraumatic Stress Disorder. Amy L. Mahan, et al. Trends Neurosci. ;35(1):24-35. PMC3206195, F3

BDNF binds to the TrkB receptor, resulting in the phosphorylation of two tyrosine sites (Y515 and Y816) on the intracellular domain of the TrkB receptor. Phosphorylation of the Y515 residue allows recruitment of Shc/FRS-2, which subsequently activates the Ras/MAPK and PI3K pathways. In contrast, phosphorylation of the Y816 residue allows recruitment of PLC, which activates the CAMK/CREB signaling pathway. Point mutations of the Y515 residue produce deficits in consolidation but not acquisition of fear conditioning . Point mutations of the Y816 residue, on the other hand, produce deficits in acquisition . Evidence exists for a role of BDNF signaling in the amygdala, hippocampus and PFC with respect to both the consolidation and extinction of fear conditioning.

Possible Homo sapiens genes, matched automatically to the figure's text: BDNF, FRS2, MICE
